MNXR203847: phosphorylated butenolide synthase

Reaction: a medium-chain 3-oxoacyl-[ACP] (MNXM1090959) + dihydroxyacetone phosphate (MNXM77) = holo-[ACP] (MNXM1091285) + a (4-alkanoyl-5-oxo-2,5-dihydrofuran-3-yl)methyl phosphate (MNXM742214) + H2O (WATER)
Not balanced or not checked.
Compounds:
- a medium-chain 3-oxoacyl-[ACP] (MNXM1090959; rheaG:14764)
- dihydroxyacetone phosphate (MNXM77; chebi:57642), C3H5O6P, charge -2, SMILES O=C(CO)COP(=O)([O-])[O-]
- holo-[ACP] (MNXM1091285; rheaG:9685)
- a (4-alkanoyl-5-oxo-2,5-dihydrofuran-3-yl)methyl phosphate (MNXM742214; chebi:138603), C6H4O7P*, charge -2, SMILES [*]C(=O)C1=C(COP(=O)([O-])[O-])COC1=O
- H2O (WATER; mnx:WATER), H2O, charge 0, SMILES [H]O[H]
EC numbers: 2.3.1.277 (phosphorylated butenolide synthase)

The same reaction in each source database:
- Rhea 84095: a medium-chain 3-oxoacyl-[ACP] + dihydroxyacetone phosphate = a (4-alkanoyl-5-oxo-2,5-dihydrofuran-3-yl)methyl phosphate + holo-[ACP] + H2O
